miR-137 targets within Protein Kinase A (PKA) Signaling Pathway
Meta gene set enrichment analyses link miR-137-regulated pathways with schizophrenia risk. Carrie Wright, et al. Front Genet. 2015;6:147. PMC4403556, F2

miR-137 targets within Protein Kinase A (PKA) Signaling Pathway. This figure depicts the canonical PKA signaling pathway according to Ingenuity Pathway Analysis. Predicted miR-137 targets based on TargetScan are indicated in pink and experimentally validated regulated genes are indicated in dark blue.

Candidate Homo sapiens genes, from OCR of the figure and alias matching: SMO, NGFR, DCC, SMAD3, PTGS2, SMAD4, RHOA, GLI3, CREB1, MAPK1, MAPK3, BAD, VASP, PLN, TCF4, ELK1, ATE1, EBI3
